Mdc1 (MGI:MGI:3525201)
Organism: Mus musculus
Type: Gene Ontology causal activity model

Other statements:
- Mdc1 (located in nucleus) [PMID 24217620]